Candidate Homo sapiens genes, from OCR of the figure and alias matching: CFC1, TF

Caption: Sphingomyelinase-mediated tissue factor (TF) decryption. The presence of a high molar concentration of sphingomyelin (SM) in the outer leaflet of the plasma membrane inhibits TF pro-coagulant activity on the cell surface, thus maintaining TF in an encrypted state in resting cells. Cell activation, such as adenosine triphosphate (ATP)-induced signalling pathway via P2×7 receptor (P2×7R) or the inflammatory mediators-induced signalling pathways would lead to the translocation of acid-sphingomyelinase (ASM) from intracellular compartments to the outer leaflet. ASM hydrolyzes SM in the outer leaflet, which removes the SM’s inhibitory effect on TF and thus resulting in increased TF pro-coagulant activity.
Paper: Role of Cell Surface Lipids and Thiol-Disulphide Exchange Pathways in Regulating the Encryption and Decryption of Tissue Factor. Shabbir A. Ansari, et al. Thromb Haemost. ;119(6):860-870. PMC7805104, F2
Pathway figure: Sphingomyelinase-mediated tissue factor (TF) decryption
